Organism: Mus musculus
Source: MouseCyc (gene list; steps from MetaCyc)

Reactions in order:
1. a very-long-chain 2,3,4-saturated fatty acyl CoA + malonyl-CoA => a very-long-chain 3-oxoacyl-CoA + CO2 + coenzyme A (EC 2.3.1.199)
2. a very-long-chain 3-oxoacyl-CoA + NADPH + H+ => a very-long-chain (3R)-3-hydroxyacyl-CoA + NADP+ (EC 1.1.1.330)
3. a very-long-chain (3R)-3-hydroxyacyl-CoA => a very-long-chain (2E)-2-enoyl-CoA + H2O (EC 4.2.1.134)
4. a very-long-chain (2E)-2-enoyl-CoA + NADPH + H+ => a very-long-chain 2,3,4-saturated fatty acyl CoA + NADP+ (EC 1.3.1.93)

Genes (4): Echs1, Ehhadh, Pecr, Mecr

Pathway name: very long chain fatty acid biosynthesis

Identifier: PWY-5080
Synonyms: VLCFAs biosynthesis I
Pathway class: Fatty Acid Biosynthesis
Expected taxonomic range: Bacteria; Eukaryota
